Class: G protein-coupled receptor

Ligands:
- Endogenous: lasso D [Tenm2] (agonist, partial agonist; pKd 8.8; rat; PMID 21724987)
- α-latrotoxin (agonist, full agonist; pKd 9.6-9.8; rat; PMID 9208860, 12782639)
- LTX(N4C) (agonist, full agonist; pKd 9.6; rat; PMID 12782639)

Target: ADGRL1
Family: Adhesion Class GPCRs
Genes: human ADGRL1; mouse Adgrl1; rat Adgrl1